Vps39: innate immunity interactions
Curated in InnateDB. Organism: Mus musculus.

Eed interacts with Vps39 (physical association). coimmunoprecipitation, stem cell, embryo, PMID 24457600; affinity chromatography technology, PMID 24457600